bisphenol A
Tursiops truncatus, Comparative Toxicogenomics Database, MeSH C006780

Bisphenol A results in decreased expression of mRNA:
- A2M, ACTA2, ADD3, ADIRF, AKAP9, ALDH3A2, ANKRD49, APBB1IP, APOB, ATP5MK, ATXN7L3B, CFH, CHCHD10, CPS1, CREB1, CYP2E1, DSTN, FAXDC2, FMO3, HNMT, HP, HSD11B1, IK, MIA3, OTC, PABPN1, PCGF5, PIAS1, PLEK, PPIG, PZP, QTRT2, RFC1, RFX5, SART3, SLC2A2, SULT1A1, TMPRSS2, UBA6, UBE4A, UPF3B (PMID 26794494)

Bisphenol A results in increased expression of mRNA:
- ACTC1, AMDHD1, ATP5MG, ATP6V1G1, ATRX, BCAP31, CYP4V2, EXOC5, GCDH, GSTM3, ITGAV, MTOR, NDUFB6, NDUFS6, PITRM1, PTPN13, RABEP1, RNF213, SMARCA5 (PMID 26794494)
